Organism: Shewanella sp. (strain MR-7)

Sub-pathway: CoA from (R)-pantothenate
Step 1 of 5: Pantothenate kinase, gene coaA (Shewmr7_0178), UniProt Q0I0C1, EC 2.7.1.33
  (R)-pantothenate + ATP = (R)-4'-phosphopantothenate + ADP + H(+) [RHEA:16373]
  Location: Cytoplasm
  Evidence for the pathway: by sequence model
Step 4 of 5: Phosphopantetheine adenylyltransferase, gene coaD (Shewmr7_3983), UniProt Q0HPJ5, EC 2.7.7.3
  (R)-4'-phosphopantetheine + ATP + H(+) = 3'-dephospho-CoA + diphosphate [RHEA:19801]
  Cofactors: Mg(2+)
  Location: Cytoplasm
  Function: Reversibly transfers an adenylyl group from ATP to 4'-phosphopantetheine, yielding dephospho-CoA (dPCoA) and pyrophosphate.
  Evidence for the pathway: by sequence model

Pathway: coenzyme A biosynthesis (cofactor biosynthesis) in Shewanella sp. (strain MR-7).
